PCGF1: innate immunity interactions
Curated in InnateDB. Organism: Homo sapiens.

- RNF2 (RING1B) physically associates with PCGF1 (physical association). anti bait coimmunoprecipitation, epithelial cell, prostate gland, PMID 24457600